# CCDC157
Organism: Homo sapiens
Identifier: Q569K6
Protein name: Coiled-coil domain-containing protein 157

Regulation collected from pathway and interaction resources:
- E2F4 (Transcription factor E2F4) regulates transcription of CCDC157 [HTRIdb; PMID 17531812]

Intercellular roles and location: intracellular